mimosine biosynthesis

1 reaction in ModelSEED biochemistry, ordered through shared intermediates.

1. L-mimosine synthase (rxn24297): O-Acetyl-L-serine + 3,4-Dihydroxypyridine <=> Acetate + H+ + L-Mimosine. EC 2.5.1.52

Classes: Non protein Amino Acid Biosynthesis; Nitrogen-Containing Secondary Compound Biosynthesis; Secondary Metabolite Biosynthesis